CCL13 (chemokine (C-C motif) ligand 13)
Signalling relations curated in SPIKE. Organism: Homo sapiens.

Interacts with: HNRNPH3 (IP) [PMID 16169070]; ACKR2 (IP) [PMID 16189514]